MNXR198976: L-cysteine--[L-cysteinyl-carrier protein] ligase

Reaction: L-cysteinyl group (MNXM105991) + AMP (MNXM728294) = Peptidyl-carrier protein (MNXM162583) + L-cysteinyl-5'-AMP (MNXM7232)
Not balanced or not checked.
Compounds:
- L-cysteinyl group (MNXM105991; chebi:32447), C3H6NOS*, charge 0, SMILES [*]C(=O)[C@@H](N)CS
- AMP (MNXM728294; chebi:456215), C10H12N5O7P, charge -2, SMILES NC1=NC=NC2=C1N=CN2[C@@H]1O[C@H](COP(=O)([O-])[O-])[C@@H](O)[C@H]1O
- Peptidyl-carrier protein (MNXM162583; keggC:C21097), H4S*, charge 0, SMILES [H]S[*]([H])([H])[H]
- L-cysteinyl-5'-AMP (MNXM7232; chebi:144924), C13H19N6O8PS, charge 0, SMILES NC1=NC=NC2=C1N=CN2[C@@H]1O[C@H](COP(=O)([O-])OC(=O)[C@@H]([NH3+])CS)[C@@H](O)[C@H]1O
EC numbers: 6.2.1.69 (L-cysteine--[L-cysteinyl-carrier protein] ligase)

The same reaction in each source database:
- KEGG R12766: (L-Cysteinyl)adenylate + Peptidyl-carrier protein <=> AMP + L-Cysteinyl-protein
